Reaction: N6-acetyl-L-lysine amidohydrolase
KEGG reaction R00458

Equation:
N6-Acetyl-L-lysine + H2O <=> Acetate + L-Lysine

Compounds:
  H2O (C00001, H2O)
  Acetate (C00033, C2H4O2)
  L-Lysine (C00047, C6H14N2O2)
  N6-Acetyl-L-lysine (C02727, C8H16N2O3)

Substrate-product pairs:
  L-Lysine / N6-Acetyl-L-lysine (RC00096)
  Acetate / N6-Acetyl-L-lysine (RC00300)

Pathways:
  Lysine degradation (map00310)
  Metabolic pathways (map01100)

Enzymes:
  acyl-lysine deacylase (EC 3.5.1.17)
